5-2-me-oxy-2-oxo-et-ur-34-tRNA (cpd22126) in ModelSEED biochemistry

formula C12H14N2O14P2R2, charge -2; SMILES *OP(=O)([O-])OC[C@H]1O[C@@H](n2cc(CC(=O)OC)c(=O)[nH]c2=O)[C@H](O)[C@@H]1OP(=O)([O-])O*

Synonyms: 5-methoxycarbonylmethyl-uridine34 in tRNA; a 5-(2-methoxy-2-oxoethyl)uridine in tRNA; a 5-(2-methoxy-2-oxoethyl)uridine34 in tRNA; a 5-methoxycarbonylmethyl-uridine in tRNA; a tRNA containing 5-(2-methoxy-2-oxoethyl)uridine; a tRNA containing 5-(2-methoxy-2-oxoethyl)uridine34; an mcm5U in tRNA; an mcm5U34 in tRNA

MetaCyc 5-2-me-oxy-2-oxo-et-ur-34-tRNA, tRNA-containing-5-2-Meoxy-2-OxEt-uridine

Formed in:
- S-Adenosyl-L-methionine + carbo-me-ur-34-tRNA <=> S-Adenosyl-homocysteine + 5-2-me-oxy-2-oxo-et-ur-34-tRNA (rxn22924, EC 2.1.1.229)
Consumed in:
- H2O + ATP + 5-2-me-oxy-2-oxo-et-ur-34-tRNA + Thiocarboxyadenylated-ThiS-Proteins <=> PPi + AMP + H+ + Thi-S + mcm5s2U-34-tRNA (rxn47976)